7-cyano-7-deazaguanine biosynthesis in Nitratidesulfovibrio vulgaris (strain ATCC 29579 / DSM 644 / CCUG 34227 / NCIMB 8303 / VKM B-1760 / Hildenborough) (Desulfovibrio vulgaris)

Class: Purine metabolism

Member: 7-cyano-7-deazaguanine synthase, gene queC (DVU_2659), UniProt Q728E4, EC 6.3.4.20
  7-carboxy-7-carbaguanine + NH4(+) + 2 ATP => 7-cyano-7-carbaguanine + 2 AMP + 2 diphosphate + 2 H(+) [RHEA:27982]
  7-carboxy-7-carbaguanine + ATP + H(+) => 7-carboxyadenylyl-7-carbaguanine + diphosphate [RHEA:85175]
  7-carboxyadenylyl-7-carbaguanine + NH4(+) => 7-amido-7-carbaguanine + AMP + 2 H(+) [RHEA:85179]
  7-amido-7-carbaguanine + ATP => 7-iminomethyladenylyl-7-carbaguanine + diphosphate [RHEA:85183]
  7-iminomethyladenylyl-7-carbaguanine => 7-cyano-7-carbaguanine + AMP + H(+) [RHEA:85187]
  Cofactors: Zn(2+)
  Function: Catalyzes the ATP-dependent conversion of 7-carboxy-7-deazaguanine (CDG) to 7-cyano-7-deazaguanine (preQ(0)).
  Evidence for the pathway: by sequence model
Member: 7-carboxy-7-deazaguanine synthase, gene queE (DVU_2658), UniProt Q728E5, EC 4.3.99.3
  6-carboxy-5,6,7,8-tetrahydropterin + H(+) = 7-carboxy-7-carbaguanine + NH4(+) [RHEA:27974]
  Cofactors: [4Fe-4S] cluster, S-adenosyl-L-methionine, Mg(2+)
  Function: Catalyzes the complex heterocyclic radical-mediated conversion of 6-carboxy-5,6,7,8-tetrahydropterin (CPH4) to 7-carboxy-7-deazaguanine (CDG), a step common to the biosynthetic pathways of all 7-deazapurine-containing compounds.
  Evidence for the pathway: by sequence model
